MNXR206856: reaction in the MetaNetX namespace

Reaction: Fe(2+) (MNXM1370983) + 6 H(+) (MNXM1) + sirohydrochlorin (MNXM740871) = Siroheme (MNXM1583075)
Mass and charge balanced.
Compounds:
- Fe(2+) (MNXM1370983; chebi:29033), Fe, charge 2, SMILES [Fe+2]
- H(+) (MNXM1; mnx:PROTON), H, charge 1, SMILES [H+]
- sirohydrochlorin (MNXM740871; chebi:58351), C42H38N4O16, charge -8, SMILES C[C@@]1(CC(=O)[O-])/C2=C/C3=C(CC(=O)[O-])C(CCC(=O)[O-])=C(/C=C4\N=C(/C=C5\N/C(=C\C(=N2)[C@H]1CCC(=O)[O-])[C@@](C)(CC(=O)[O-])[C@@H]5CCC(=O)[O-])C(CC(=O)[O-])=C4CCC(=O)[O-])N3
- Siroheme (MNXM1583075; vmhM:sheme), C42H44FeN4O16, charge 0, SMILES C[C@@]1(CC(=O)O)/C2=C/C3=N/C(=C\C4=C(CC(=O)O)C(CCC(=O)O)=C(/C=C5[N-]C(=C\C(=N2)[C@H]1CCC(=O)O)/C(CC(=O)O)=C\5CCC(=O)[O-])N4)[C@@](C)(CC(=O)O)[C@@H]3CCC(=O)O.[Fe+2]

The same reaction in each source database:
- VMH SHCHF: Fe2+ + sirohydrochlorin => 3 h + Siroheme
